A drug

Properties
Formula: C22H22N6O7S2. 5H2O
Exact mass: 636.1520
Mol weight: 636.66

Efficacy
Antibacterial, Cell wall biosynthesis inhibitor

Targets
penicillin binding protein

Pathways of the targets
Peptidoglycan biosynthesis (ko00550)

Class
Antibacterial
DG01710  beta-Lactam antibiotic
DG01714  Cephalosporin skeleton group
DG01488  Cephem
DG01776  Third-generation cephalosporin
DG01804  Oxyimino beta-lactam

This drug is Ceftazidime (USP).
KEGG drug D00921
Also called: Ceftazidime hydrate (JP18); Ceftazidime pentahydrate; Fortaz (TN); Tazicef (TN)

Classification
Anatomical Therapeutic Chemical (ATC) classification > J ANTIINFECTIVES FOR SYSTEMIC USE > J01 ANTIBACTERIALS FOR SYSTEMIC USE > J01D OTHER BETA-LACTAM ANTIBACTERIALS > J01DD Third-generation cephalosporins > J01DD02 Ceftazidime
USP drug classification > Antibacterials > Beta-lactam, Cephalosporins > Ceftazidime
Therapeutic category of drugs in Japan > 6  Agents against pathologic organisms and parasites > 61  Antibiotics > 613  Acting mainly on gram-positive and gram-negative bacteria > 6132  Cephem antibioitics
Drug groups > Antibacterial > DG01710  beta-Lactam antibiotic > DG01714  Cephalosporin skeleton group > DG01488  Cephem > DG00571  Ceftazidime
Drug groups > Antibacterial > DG01776  Third-generation cephalosporin > DG00571  Ceftazidime
Drug groups > Antibacterial > DG01804  Oxyimino beta-lactam > DG00571  Ceftazidime
Drug classes > Antibacterial > DG01488  Cephem
Antimicrobials > Antibacterials > Cell wall biosynthesis inhibitor, beta-lactam > Third-generation cephalosporin
Drugs listed in the Japanese Pharmacopoeia > Chemicals

Comment
Therapeutic category: 6132
ATC code: J01DD02
Chemical structure group: DG00571
Product (DG00571): D00921<JP/US>
Product (mixture): D10779<JP/US>

Cross-references
CAS: 78439-06-2
PubChem: 7847984
LigandBox: D00921
NIKKAJI: J2.221.848D
